Reaction: S-adenosyl-L-homocysteine + Alfalone = S-adenosyl-L-methionine + 4'-methoxy, 6,7-dihydroxyisoflavone
Not balanced or not checked.
Compounds:
- S-adenosyl-L-homocysteine (MNXM1102167; chebi:57856), C14H20N6O5S, charge 0, SMILES NC1=NC=NC2=C1N=CN2[C@@H]1O[C@H](CSCC[C@H]([NH3+])C(=O)[O-])[C@@H](O)[C@H]1O
- Alfalone (MNXM40675; chebi:174838), C17H14O5, charge 0, SMILES COC1=CC=C(C2=COC3=C(C=C(O)C(OC)=C3)C2=O)C=C1
- S-adenosyl-L-methionine (MNXM1363767; chebi:59789), C15H23N6O5S, charge 1, SMILES C[S+](CC[C@H]([NH3+])C(=O)[O-])C[C@H]1O[C@@H](N2C=NC3=C2N=CN=C3N)[C@H](O)[C@@H]1O
- 4'-methoxy, 6,7-dihydroxyisoflavone (MNXM484618; seedM:cpd28839)

The same reaction in each source database:
- ModelSEED: S-Adenosyl-L-methionine + 4'-methoxy, 6,7-dihydroxyisoflavone = S-Adenosyl-homocysteine + H+ + alfalone

Names: 4'-methoxy, 6,7-dihydroxyisoflavone 7-O-methyltransferase; RXN2GG-5232.c
EC numbers: 2.1.1.-
Source identifiers: ModelSEED rxn28823
MetaNetX MNXR178543
